A biochemical reaction

Equation
2 Monodehydroascorbate + Acceptor <=> 2 Dehydroascorbate + Reduced acceptor

Compounds
Acceptor (C00028)
Reduced acceptor (C00030)
Monodehydroascorbate (C01041, C6H7O6)
Dehydroascorbate (C05422, C6H6O6)

Pathways
Ascorbate and aldarate metabolism (map00053)
Metabolic pathways (map01100)

This reaction is monodehydroascorbate:acceptor oxidoreductase.
KEGG reaction R03185
